Ligand: cd2
Organism: Danio rerio

Receptors in cell-cell communication lists:
1. cd58: listed by ConnectomeDB2025; PMID 29904386